DIPA-MCRS1 complex

Organism: Homo sapiens

Subunits
Coiled-coil domain-containing protein 85B (CCDC85B, UniProt Q15834). Functions as a transcriptional repressor. May inhibit the activity of CTNNB1 in a TP53-dependent manner and thus regulate cell growth. May function in adipocyte differentiation, negatively regulating mitotic clonal expansion.
Microspherule protein 1 (MCRS1, UniProt Q96EZ8). Modulates the transcription repressor activity of DAXX by recruiting it to the nucleolus. As part of the NSL complex it may be involved in acetylation of nucleosomal histone H4 on several lysine residues. Putative regulatory component of the chromatin remodeling INO80 complex which is involved in transcriptional regulation, DNA replication and probably DNA repair. May also be an inhibitor of TERT telomerase activity.